4-ketoproline
Danio rerio, Comparative Toxicogenomics Database, MeSH C036784

Effects on cell and tissue processes:
- [Cadmium affects metabolic process] which results in increased abundance of 4-ketoproline, in Intestines (PMID 39288879)
- [[Cadmium co-treated with [Polypropylenes results in increased abundance of Microplastics]] affects metabolic process] which results in increased abundance of 4-ketoproline, in Intestines (PMID 39288879)
